Left side:
- octadecanoyl-CoA [stearoyl-CoA(4−)]: CHEBI:57394; formula C39H66N7O17P3S, charge -4; SMILES CCCCCCCCCCCCCCCCCC(=O)SCCNC(=O)CCNC(=O)[C@H](O)C(C)(C)COP(=O)([O-])OP(=O)([O-])OC[C@H]1O[C@@H](n2cnc3c(N)ncnc32)[C@H](O)[C@@H]1OP(=O)([O-])[O-]
- cholesterol: CHEBI:16113; formula C27H46O, charge 0; SMILES CC(C)CCC[C@@H](C)[C@H]1CC[C@H]2[C@@H]3CC=C4C[C@@H](O)CC[C@]4(C)[C@H]3CC[C@]12C
Right side:
- cholesteryl octadecanoate [cholesteryl stearate]: CHEBI:82750; formula C45H80O2, charge 0; SMILES CCCCCCCCCCCCCCCCCC(=O)O[C@H]1CC[C@@]2(C)C(=CC[C@H]3[C@@H]4CC[C@H]([C@H](C)CCCC(C)C)[C@@]4(C)CC[C@@H]32)C1
- CoA [coenzyme A(4−)]: CHEBI:57287; formula C21H32N7O16P3S, charge -4; SMILES CC(C)(COP(=O)([O-])OP(=O)([O-])OC[C@H]1O[C@@H](n2cnc3c(N)ncnc32)[C@H](O)[C@@H]1OP(=O)([O-])[O-])[C@@H](O)C(=O)NCCC(=O)NCCS
Reaction SMILES (left to right): CCCCCCCCCCCCCCCCCC(=O)SCCNC(=O)CCNC(=O)[C@H](O)C(C)(C)COP(=O)([O-])OP(=O)([O-])OC[C@H]1O[C@@H](N2C=NC3=C2N=CN=C3N)[C@H](O)[C@@H]1OP(=O)([O-])[O-].[H][C@@]12C/C=C3/C[C@@H](O)CC[C@]3(C)[C@@]1([H])CC[C@@]1(C)[C@@]2([H])CC[C@]1([H])[C@H](C)CCCC(C)C>>[H][C@@]12C/C=C3/C[C@@H](OC(=O)CCCCCCCCCCCCCCCCC)CC[C@]3(C)[C@@]1([H])CC[C@@]1(C)[C@@]2([H])CC[C@]1([H])[C@H](C)CCCC(C)C.CC(C)(COP(=O)([O-])OP(=O)([O-])OC[C@H]1O[C@@H](N2C=NC3=C2N=CN=C3N)[C@H](O)[C@@H]1OP(=O)([O-])[O-])[C@@H](O)C(=O)NCCC(=O)NCCS
Status: approved, chemically balanced.

Enzymes curated in Swiss-Prot (6 proteins, 6 organisms):
- Homo sapiens (Human): SOAT1, Sterol O-acyltransferase 1 (P35610; physiological direction left-to-right; experimental; PMID:32433614, PMID:9020103)
- Chlorocebus aethiops (Green monkey) (Cercopithecus aethiops): SOAT1, Sterol O-acyltransferase 1 (O77760; physiological direction left-to-right; by similarity)
- Cricetulus griseus (Chinese hamster) (Cricetulus barabensis griseus): SOAT1, Sterol O-acyltransferase 1 (Q60457; physiological direction left-to-right; by similarity)
- Macaca fascicularis (Crab-eating macaque) (Cynomolgus monkey): SOAT1, Sterol O-acyltransferase 1 (O77761; physiological direction left-to-right; by similarity)
- Mus musculus (Mouse): Soat1, Sterol O-acyltransferase 1 (Q61263; physiological direction left-to-right; by similarity)
- Rattus norvegicus (Rat): Soat1, Sterol O-acyltransferase 1 (O70536; physiological direction left-to-right; by similarity)

Literature: PMID:9020103

These participants make up RHEA:42812: octadecanoyl-CoA + cholesterol = cholesteryl octadecanoate + CoA
Gene Ontology function: GO:0034736 cholesterol O-acyltransferase activity
Specific form of: an acyl-CoA + cholesterol = a cholesterol ester + CoA (RHEA:17729)
